EC 3.5.1.137: N-methylcarbamate hydrolase (BRENDA) (part 2 of 2)

Protein in Pseudomonas sp. 50432: studied in [Chaudhry 2002]
Substrates and products in Pseudomonas sp. 50432: 1-naphthyl acetate + H2O -> 1-naphthol + acetate [Chaudhry 2002]; carbaryl + H2O -> 1-naphthol + methylamine + CO2 [Chaudhry 2002]; carbofuran + H2O -> 7-phenol + methylamine + CO2 [Chaudhry 2002]; the purified enzyme does not hydrolyze 2-nitrophenyl dimethylcarbamate [Chaudhry 2002]
Metals and ions in Pseudomonas sp. 50432: cations do not affect the enzyme activity [Chaudhry 2002]
Inhibitors (-) in Pseudomonas sp. 50432: 2-mercaptoethanol (the enzyme shows 10% activity in the presence of 0.1% (v/v) 2-mercaptoethanol. Higher concentrations completely inactivate the enzyme. However, the activity of the enzyme is recovered when 2-mercaptoethanol was removed by dialysis) [Chaudhry 2002]; dithiothreitol (the enzyme shows 10% activity in the presence of 0.1% (v/v) dithiothreitol. Higher concentrations completely inactivate the enzyme) [Chaudhry 2002]; EDTA does not affect the enzyme activity [Chaudhry 2002]
KM in Pseudomonas sp. 50432: 0.012 mM for Carbaryl (at pH 7.0 and 25°C) [Chaudhry 2002]; 0.016 mM for carbofuran (at pH 7.0 and 25°C) [Chaudhry 2002]
Specific activity in Pseudomonas sp. 50432: 0.5 µmol/min/mg (crude cell extract, at pH 7.0 and 25°C) [Chaudhry 2002]; 1016 µmol/min/mg (after 2032fold purification, at pH 7.0 and 25°C) [Chaudhry 2002]
Localisation in Pseudomonas sp. 50432: cytosol [Chaudhry 2002]
Subunits in Pseudomonas sp. 50432: monomer (1 * 88000, SDS-PAGE) [Chaudhry 2002]
Molecular weight in Pseudomonas sp. 50432: 88000 Da (gel filtration) [Chaudhry 2002]
pH optimum in Pseudomonas sp. 50432: 8.5 [Chaudhry 2002]
Temperature optimum in Pseudomonas sp. 50432: 37 °C [Chaudhry 2002]
pI in Pseudomonas sp. 50432: 6.9 (isoelectric focusing) [Chaudhry 2002]
Thermal stability in Pseudomonas sp. 50432: 60 °C (when heated at 60°C for 5 min, the catalytic activity of the enzyme is completely lost) [Chaudhry 2002]
Stability in Pseudomonas sp. 50432: the enzyme is stable in Triton X-100 and other detergents such as CHAPS [Chaudhry 2002]
Storage in Pseudomonas sp. 50432: -20 or -70°C, purified enzyme in 10 mM K2HPO4 (pH 7.5) in the presence of 20% (v/v) glycerol, 1 month, no loss of activity [Chaudhry 2002]; 4°C, purified enzyme in 10 mM K2HPO4 (pH 7.5), 1 month, 25% loss of activity [Chaudhry 2002]; 4°C, purified enzyme in 10 mM K2HPO4 (pH 7.5), 1 week, no loss of activity [Chaudhry 2002]
Purification in Pseudomonas sp. 50432: DEAE-cellulose column chromatography, Sephadex G-200 gel filtration, and Macro-prep tert-butyl column chromatography [Chaudhry 2002]
Names used in Pseudomonas sp. 50432: carbamate hydrolase [Chaudhry 2002]; carbofuran hydrolase [Chaudhry 2002]

Protein in Sphingomonas sp. CDS-1: studied in [Yan 2018, Jiang 2021]
Substrates and products in Sphingomonas sp. CDS-1: carbofuran + H2O -> carbofuran phenol + methylamine + CO2 [Yan 2018]; aldicarb + H2O -> ? [Jiang 2021]; carbaryl + H2O -> 1-naphthol + methylamine + CO2 [Jiang 2021]; carbofuran + H2O -> ? [Jiang 2021]; isoprocarb + H2O -> ? [Jiang 2021]; oxamyl + H2O -> ? [Jiang 2021]; propoxur + H2O -> ? [Jiang 2021]
KM in Sphingomonas sp. CDS-1: 0.1233 mM for Carbaryl (at pH 7.5 and 30°C) [Jiang 2021]; 0.1472 mM for oxamyl (at pH 7.5 and 30°C) [Jiang 2021]; 0.2304 mM for carbofuran (at pH 7.5 and 30°C) [Jiang 2021]
kcat in Sphingomonas sp. CDS-1: 2.7 s-1 for oxamyl (at pH 7.5 and 30°C) [Jiang 2021]; 10.2 s-1 for carbofuran (at pH 7.5 and 30°C) [Jiang 2021]; 92.5 s-1 for Carbaryl (at pH 7.5 and 30°C) [Jiang 2021]
kcat/KM in Sphingomonas sp. CDS-1: 4 mM-1 s-1 for carbofuran (at pH 7.5 and 30°C) [Jiang 2021]; 19 mM-1 s-1 for oxamyl (at pH 7.5 and 30°C) [Jiang 2021]; 800 mM-1 s-1 for Carbaryl (at pH 7.5 and 30°C) [Jiang 2021]
Variants in Sphingomonas sp. CDS-1: F152L (the mutation determines the catalytic preference for bicyclic carbamate substrates (carbofuran, carbaryl)) [Jiang 2021]; T494A (the mutation determines the preference for monocyclic carbamate substrates (isoprocarb, propoxur)) [Jiang 2021]; T570I (the mutation determines the preference for linear carbamate substrates (oxamyl, aldicarb)) [Jiang 2021]
Subunits in Sphingomonas sp. CDS-1: x * 90000, SDS-PAGE [Jiang 2021]
Cloning in Sphingomonas sp. CDS-1: expressed in Escherichia coli BL21(DE3) cells [Yan 2018, Jiang 2021]
Purification in Sphingomonas sp. CDS-1: Ni-NTA agarose resin column chromatography [Yan 2018, Jiang 2021]
Names used in Sphingomonas sp. CDS-1: carbaryl hydrolase [Yan 2018]; cehA [Yan 2018, Jiang 2021]; carbamate hydrolase [Jiang 2021]

Protein in Arthrobacter sp. RC100: studied in [Hayatsu 2001]
Natural substrates and products in Arthrobacter sp. RC100: an N-methyl carbamate ester + H2O -> an alcohol + methylamine + CO2 [Hayatsu 2001]
Substrates and products in Arthrobacter sp. RC100: 1-naphthyl acetate + H2O -> 1-naphthol + acetate (51% activity compared to carbaryl) [Hayatsu 2001]; 3,5-dimethylphenyl N-methylcarbamate + H2O -> ? + methylamine + CO2 (43% activity compared to carbaryl) [Hayatsu 2001]; 4-nitrophenyl acetate + H2O -> 4-nitrophenol + acetate (80% activity compared to carbaryl) [Hayatsu 2001]; carbaryl + H2O -> 1-naphthol + methylamine + CO2 (100% activity) [Hayatsu 2001]; metolcarb + H2O -> ? + methylamine + CO2 (304% activity compared to carbaryl) [Hayatsu 2001]; the enzyme is not able to hydrolyze chloropropham, fenobucarb, propoxur, and isoprocarb [Hayatsu 2001]; xylylcarb + H2O -> ? + methylamine + CO2 (66% activity compared to carbaryl) [Hayatsu 2001]
Activators (+) in Arthrobacter sp. RC100: dithiothreitol (110% activity at 1 mM) [Hayatsu 2001]
Inhibitors (-) in Arthrobacter sp. RC100: Cu2+ (90% residual activity at 1 mM) [Hayatsu 2001]; diisopropylfluorophosphate (37% residual activity at 1 mM) [Hayatsu 2001]; Hg2+ (20% residual activity at 1 mM) [Hayatsu 2001]; not inhibited by EDTA, N-ethylmaleimide and iodoacetamide [Hayatsu 2001]; paraoxon (less than 1% residual activity at 1 mM) [Hayatsu 2001]; phenylmethylsulfonyl fluoride (less than 4% residual activity at 1 mM) [Hayatsu 2001]
Specific activity in Arthrobacter sp. RC100: 0.043 µmol/min/mg (crude extract, at pH 7.0 and 30°C) [Hayatsu 2001]; 0.388 µmol/min/mg (after 9.1fold purification, at pH 7.0 and 30°C) [Hayatsu 2001]
Subunits in Arthrobacter sp. RC100: homodimer (2 * 51000, SDS-PAGE) [Hayatsu 2001]
Molecular weight in Arthrobacter sp. RC100: 100000 Da (gel filtration) [Hayatsu 2001]
pH optimum in Arthrobacter sp. RC100: 9 [Hayatsu 2001]
pH range in Arthrobacter sp. RC100: 6-10 (the enzyme retains over 80% of its maximum activity between pH 6.0 and 10.0) [Hayatsu 2001]
Temperature optimum in Arthrobacter sp. RC100: 50 °C [Hayatsu 2001]
Thermal stability in Arthrobacter sp. RC100: 60-70 °C (40% of the initial activity is retained after 60 min at 60°C. The enzyme is completely inactivated by heating for 60 min at 70°C) [Hayatsu 2001]
Purification in Arthrobacter sp. RC100: protamine sulfate treatment, ammonium sulfate precipitation, phenyl Sepharose column chromatography, DEAE-Sepharose column chromatography, and Superdex 200 gel filtration [Hayatsu 2001]
Names used in Arthrobacter sp. RC100: carbaryl hydrolase [Hayatsu 2001]

Protein in Aminobacter aminovorans: studied in [Jiang 2020a]
Substrates and products in Aminobacter aminovorans: acetamide + H2O -> ? [Jiang 2020a]; formamide + H2O -> ? [Jiang 2020a]; methomyl + H2O -> methyl (1E)-N-hydroxyethanimidothioate + methylamine + CO2 [Jiang 2020a]; the enzyme shows no catalytic activity on any carbamate pesticide other than methomyl, including carbaryl, isoprocarb, fenobucarb, propoxur, aldicarb, carbofuran, and oxamyl [Jiang 2020a]
KM in Aminobacter aminovorans: 0.0875 mM for methomyl (at pH 7.5 and 30°C) [Jiang 2020a]
kcat in Aminobacter aminovorans: 345.2 s-1 for methomyl (at pH 7.5 and 30°C) [Jiang 2020a]
kcat/KM in Aminobacter aminovorans: 3900 mM-1 s-1 for methomyl (at pH 7.5 and 30°C) [Jiang 2020a]
Variants in Aminobacter aminovorans: D191A (the activity of the mutant enzyme is completely abolished) [Jiang 2020a]; E207A (the activity of the mutant enzyme is completely abolished) [Jiang 2020a]; G162A (the activity of the mutant enzyme is completely abolished) [Jiang 2020a]; H193A (the mutant retains 10% of hydrolysis activity against methomyl as compared to the wild type enzyme) [Jiang 2020a]; N164A (the activity of the mutant enzyme is completely abolished) [Jiang 2020a]
Subunits in Aminobacter aminovorans: homodimer (2 * 34000, His6-tagged enzyme, SDS-PAGE) [Jiang 2020a]
Molecular weight in Aminobacter aminovorans: 65000 Da (gel filtration) [Jiang 2020a]
pH optimum in Aminobacter aminovorans: 8.5 [Jiang 2020a]
pH range in Aminobacter aminovorans: 6.5-9 (the enzyme exhibits high activity levels at a pH range of 6.5 to 9.0) [Jiang 2020a]
Temperature optimum in Aminobacter aminovorans: 50 °C [Jiang 2020a]
pH stability in Aminobacter aminovorans: 7-8.5 (the enzyme retains 75% of its activity after storage at pH 7.0 to 8.5 for 1 h at 30°C) [Jiang 2020a]
Thermal stability in Aminobacter aminovorans: 70-80 °C (the enzyme retains more than 80% of its activity at 55°C for 1 h. At 70°C, the residual enzyme activity falls below 10% in 1 h) [Jiang 2020a]
Cloning in Aminobacter aminovorans: expressed in Escherichia coli BL21(DE3) cells [Jiang 2020a]
Purification in Aminobacter aminovorans: Ni-NTA resin column chromatography and Superdex-200 gel filtration [Jiang 2020a]
Names used in Aminobacter aminovorans: ameH [Jiang 2020a]; carbamate C-N hydrolase [Jiang 2020a]; methomyl hydrolase [Jiang 2020a]

Protein in Pseudomonas sp. OXA20: studied in [Jiang 2021]
Substrates and products in Pseudomonas sp. OXA20: aldicarb + H2O -> ? [Jiang 2021]; carbaryl + H2O -> 1-naphthol + methylamine + CO2 [Jiang 2021]; carbofuran + H2O -> ? [Jiang 2021]; isoprocarb + H2O -> ? [Jiang 2021]; oxamyl + H2O -> ? [Jiang 2021]; propoxur + H2O -> ? [Jiang 2021]
KM in Pseudomonas sp. OXA20: 0.0813 mM for Carbaryl (at pH 7.5 and 30°C) [Jiang 2021]; 0.0877 mM for carbofuran (at pH 7.5 and 30°C) [Jiang 2021]; 0.2044 mM for oxamyl (at pH 7.5 and 30°C) [Jiang 2021]
kcat in Pseudomonas sp. OXA20: 0.6 s-1 for carbofuran (at pH 7.5 and 30°C) [Jiang 2021]; 5.8 s-1 for oxamyl (at pH 7.5 and 30°C) [Jiang 2021]; 636.4 s-1 for Carbaryl (at pH 7.5 and 30°C) [Jiang 2021]
kcat/KM in Pseudomonas sp. OXA20: 7.1 mM-1 s-1 for carbofuran (at pH 7.5 and 30°C) [Jiang 2021]; 28 mM-1 s-1 for oxamyl (at pH 7.5 and 30°C) [Jiang 2021]; 7800 mM-1 s-1 for Carbaryl (at pH 7.5 and 30°C) [Jiang 2021]
Variants in Pseudomonas sp. OXA20: F152L (the mutation determines the catalytic preference for bicyclic carbamate substrates (carbofuran, carbaryl)) [Jiang 2021]; T494A (the mutation determines the preference for monocyclic carbamate substrates (isoprocarb, propoxur)) [Jiang 2021]; T570I (the mutation determines the preference for linear carbamate substrates (oxamyl, aldicarb)) [Jiang 2021]
Subunits in Pseudomonas sp. OXA20: x * 90000, SDS-PAGE [Jiang 2021]
Cloning in Pseudomonas sp. OXA20: expressed in Escherichia coli BL21(DE3) cells [Jiang 2021]
Purification in Pseudomonas sp. OXA20: Ni-NTA agarose resin column chromatography [Jiang 2021]
Names used in Pseudomonas sp. OXA20: carbamate hydrolase [Jiang 2021]; cehA [Jiang 2021]

Protein in Pseudomonas sp. CRL-OK: studied in [Mulbry 1991]
Substrates and products in Pseudomonas sp. CRL-OK: aldicarb + H2O -> ? + methylamine + CO2 (i.e. 2-methyl-2-(methylthio)propionaldehyde O-(methylcarbamoyl)oxime) [Mulbry 1991]; carbaryl + H2O -> 1-naphthol + methylamine + CO2 (i.e. 1-naphthyl N-methylcarbamate) [Mulbry 1991]; carbofuran + H2O -> ? + methylamine + CO2 (i.e. 2,3-dihydro-2,2-dimethyl-7-benzofuranyl N-methylcarbamate) [Mulbry 1991]; no activity with isopropyl 3-chlorocarbanilate, S-ethyl N,N-dipropylthiocarbamate, and 2-nitrophenyldimethylcarbamate [Mulbry 1991]
Activators (+) in Pseudomonas sp. CRL-OK: hydrolase activity is not affected by the presence or absence of sulfhydryl reagents such as 2-mercaptoethanol (more than 90% activity in assays containing up to 0.2 mM 2-mercaptoethanol). The enzyme activity is unaffected in assays containing up to 10 mM EDTA [Mulbry 1991]; SDS (hydrolase activity is slightly enhanced by low concentrations of SDS and retains greater than 70% of its activity in assay mixtures containing up to 0.5% (w/v) SDS) [Mulbry 1991]
KM in Pseudomonas sp. CRL-OK: 0.114 mM for carbofuran (at pH 7.0, temperature not specified in the publication) [Mulbry 1991]; 0.213 mM for Carbaryl (at pH 7.0, temperature not specified in the publication) [Mulbry 1991]; 0.542 mM for Aldicarb (at pH 7.0, temperature not specified in the publication) [Mulbry 1991]
Specific activity in Pseudomonas sp. CRL-OK: 0.013 µmol/min/mg (crude soluble extract, at pH 7.0, temperature not specified in the publication) [Mulbry 1991]; 14.1 µmol/min/mg (after 1085fold purification, at pH 7.0, temperature not specified in the publication) [Mulbry 1991]
Localisation in Pseudomonas sp. CRL-OK: cytosol [Mulbry 1991]
Subunits in Pseudomonas sp. CRL-OK: homodimer (2 * 85000, SDS-PAGE) [Mulbry 1991]
Molecular weight in Pseudomonas sp. CRL-OK: 187000 Da (sucrose density gradient centrifugation) [Mulbry 1991]
pH optimum in Pseudomonas sp. CRL-OK: 8-8.5 [Mulbry 1991]
Temperature optimum in Pseudomonas sp. CRL-OK: 60 °C [Mulbry 1991]
Stability in Pseudomonas sp. CRL-OK: enzyme activity is not diminished after repeated cycles of freezing and thawing [Mulbry 1991]
Storage in Pseudomonas sp. CRL-OK: -80°C, crude extract and purified enzyme, more than 1 month, no loss of activity [Mulbry 1991]; 4°C, after partial purification by DEAE column chromatography, more than 1 month, no loss of activity [Mulbry 1991]; 4°C, crude extract, 24 h, 30% loss of activity [Mulbry 1991]
Purification in Pseudomonas sp. CRL-OK: DEAE column chromatography, TSK phenyl column chromatography and 300SW gel filtration [Mulbry 1991]
Names used in Pseudomonas sp. CRL-OK: N-methylcarbamate hydrolase [Mulbry 1991]

Protein in Pseudomonas aeruginosa: isolate 50581 [Chapalmadugu 1993]
Substrates and products in Pseudomonas aeruginosa: carbaryl + H2O -> 1-naphthol + methylamine + CO2 [Chapalmadugu 1993]; no activity with carbofuran and aldicarb [Chapalmadugu 1993]
Metals and ions in Pseudomonas aeruginosa: Ba2+, Ca2+, Co2+, Cu2+, Fe2+, Hg2+, Li2+, Mg2+, Mn2+, and Sr2+ do not have any effect on the activity of the enzyme [Chapalmadugu 1993]
KM in Pseudomonas aeruginosa: 0.009 mM for Carbaryl (at pH 7.0 and 30°C) [Chapalmadugu 1993]
Specific activity in Pseudomonas aeruginosa: 0.68 µmol/min/mg (crude extract, at pH 7.0 and 30°C) [Chapalmadugu 1993]; 1201.8 µmol/min/mg (after 1767fold purification, at pH 7.0 and 30°C) [Chapalmadugu 1993]
Localisation in Pseudomonas aeruginosa: membrane [Chapalmadugu 1993]
Subunits in Pseudomonas aeruginosa: monomer (1 * 65000, SDS-PAGE) [Chapalmadugu 1993]
Molecular weight in Pseudomonas aeruginosa: 65000 Da (gel filtration) [Chapalmadugu 1993]
pH optimum in Pseudomonas aeruginosa: 8.5 [Chapalmadugu 1993]
Temperature optimum in Pseudomonas aeruginosa: 45 °C [Chapalmadugu 1993]
Thermal stability in Pseudomonas aeruginosa: 65 °C (the enzyme loses its catalytic activity when heated to 65°C for 5 min) [Chapalmadugu 1993]
Storage in Pseudomonas aeruginosa: -70°C, purified enzyme in the presence of 20% (v/v) glycerol, 1 month, no loss of activity [Chapalmadugu 1993]; 25°C, purified enzyme, 10 days, 10% loss of activity [Chapalmadugu 1993]; 25°C, purified enzyme, 12 h, 15% loss of activity [Chapalmadugu 1993]; 25°C, purified enzyme, 25 days, 47% loss of activity [Chapalmadugu 1993]; 25°C, purified enzyme, 7 days, no loss of activity [Chapalmadugu 1993]
Purification in Pseudomonas aeruginosa: DEAE-cellulose column chromatography, hydroxylapatite column chromatography, and Sephacryl S-300 gel filtration [Chapalmadugu 1993]
Names used in Pseudomonas aeruginosa: carbaryl hydrolase [Chapalmadugu 1993]

Protein in Pseudomonas sp. C5pp: A0A140DCH5 [Kamini 2018]
Natural substrates and products in Pseudomonas sp. C5pp: carbaryl + H2O -> 1-naphthol + methylamine + CO2 [Kamini 2018]
KM in Pseudomonas sp. C5pp: 0.098 mM for Carbaryl (native enzyme, at pH 7.5, temperature not specified in the publication) [Kamini 2018]; 0.111 mM for Carbaryl (recombinant enzyme rCHDELTA(Tmd)a, at pH 7.5, temperature not specified in the publication) [Kamini 2018]
kcat in Pseudomonas sp. C5pp: 81 s-1 for Carbaryl (native enzyme, at pH 7.5, temperature not specified in the publication) [Kamini 2018]; 86 s-1 for Carbaryl (recombinant enzyme rCHDELTA(Tmd)a, at pH 7.5, temperature not specified in the publication) [Kamini 2018]
kcat/KM in Pseudomonas sp. C5pp: 770 mM-1 s-1 for Carbaryl (recombinant enzyme rCHDELTA(Tmd)a, at pH 7.5, temperature not specified in the publication) [Kamini 2018]; 830 mM-1 s-1 for Carbaryl (native enzyme, at pH 7.5, temperature not specified in the publication) [Kamini 2018]
Localisation in Pseudomonas sp. C5pp: periplasm [Kamini 2018]
Subunits in Pseudomonas sp. C5pp: monomer (1 * 68000, native enzyme, SDS-PAGE) [Kamini 2018]; monomer (1 * 76000, recombinant enzyme rCHDELTA(Tmd)a, SDS-PAGE) [Kamini 2018]
Molecular weight in Pseudomonas sp. C5pp: 70000 Da (native enzyme, gel filtration) [Kamini 2018]
Cloning in Pseudomonas sp. C5pp: enzyme variant rCHDELTA(Tmd)a is expressed in Escherichia coli BL21(DE3) cells [Kamini 2018]
Purification in Pseudomonas sp. C5pp: Q-Sepharose column chromatography, Sepharose CL-4B column chromatography, hydroxyapatite column chromatography and Sephacryl S-200HR gel filtration, and Ni-NTA column chromatography [Kamini 2018]
Names used in Pseudomonas sp. C5pp: carbaryl hydrolase [Kamini 2018]; mcbA [Kamini 2018]

Protein in uncultured bacterium: A0A1L3HJ42, A0A1L3HJ65 [Rousidou 2017]
Substrates and products in uncultured bacterium: carbofuran + H2O -> carbofuran phenol + methylamine + CO2 [Rousidou 2017]; iprovalicarb + H2O -> ? + methylamine + CO2 [Rousidou 2017]; oxamyl + H2O -> ? + methylamine + CO2 [Rousidou 2017]; oxamyl oxime + H2O -> ? + methylamine + CO2 [Rousidou 2017]; pirimicarb + H2O -> ? + methylamine + CO2 [Rousidou 2017]; prosulfocarb + H2O -> ? + methylamine + CO2 [Rousidou 2017]
Expression in uncultured bacterium: up-regulated (carbofuran stimulates the abundance and expression of the enzyme gene) [Rousidou 2017]; up-regulated (oxamyl and carbofuran stimulate the abundance and expression of the enzyme gene) [Rousidou 2017]
Names used in uncultured bacterium: carbaryl hydrolase [Rousidou 2017]; cehA [Rousidou 2017]; MCD [Rousidou 2017]

Protein in Pseudomonas sp. C7: studied in [Kamini 2018]
Natural substrates and products in Pseudomonas sp. C7: carbaryl + H2O -> 1-naphthol + methylamine + CO2 [Kamini 2018]
KM in Pseudomonas sp. C7: 0.111 mM for Carbaryl (native enzyme, at pH 7.5, temperature not specified in the publication) [Kamini 2018]
kcat in Pseudomonas sp. C7: 84 s-1 for Carbaryl (native enzyme, at pH 7.5, temperature not specified in the publication) [Kamini 2018]
kcat/KM in Pseudomonas sp. C7: 760 mM-1 s-1 for Carbaryl (native enzyme, at pH 7.5, temperature not specified in the publication) [Kamini 2018]
Localisation in Pseudomonas sp. C7: periplasm [Kamini 2018]
Subunits in Pseudomonas sp. C7: monomer (1 * 68000, native enzyme, SDS-PAGE) [Kamini 2018]
Molecular weight in Pseudomonas sp. C7: 70000 Da (native enzyme, gel filtration) [Kamini 2018]
Purification in Pseudomonas sp. C7: Q-Sepharose column chromatography, Sepharose CL-4B column chromatography, hydroxyapatite column chromatography and Sephacryl S-200HR gel filtration [Kamini 2018]
Names used in Pseudomonas sp. C7: carbaryl hydrolase [Kamini 2018]; mcbA [Kamini 2018]

Protein in Aspergillus niger PY168: studied in [Zhang 2003]
Substrates and products in Aspergillus niger PY168: 1-naphthyl acetate + H2O -> 1-naphthol + acetate (73% activity compared to carbaryl) [Zhang 2003]; 3,5-dimethylphenyl N-methylcarbamate + H2O -> ? + methylamine + CO2 (91% activity compared to carbaryl) [Zhang 2003]; 4-nitrophenyl acetate + H2O -> 4-nitrophenol + acetate (77% activity compared to carbaryl) [Zhang 2003]; carbaryl + H2O -> 1-naphthol + methylamine + CO2 (preferred substrate, 100% activity) [Zhang 2003]; hydrolase activity is undetectable with chloropropham, S-ethyl dipropylthiocarbamate, and parathion [Zhang 2003]

Protein in Aminobacter aminovorans MDW-2: studied in [Jiang 2020a]
Substrates and products in Aminobacter aminovorans MDW-2: acetamide + H2O -> ? [Jiang 2020a]; formamide + H2O -> ? [Jiang 2020a]; methomyl + H2O -> methyl (1E)-N-hydroxyethanimidothioate + methylamine + CO2 [Jiang 2020a]; the enzyme shows no catalytic activity on any carbamate pesticide other than methomyl, including carbaryl, isoprocarb, fenobucarb, propoxur, aldicarb, carbofuran, and oxamyl [Jiang 2020a]

Protein in Rhizobium sp. X9: studied in [Zhou 2020]
Substrates and products in Rhizobium sp. X9: carbaryl + H2O -> 1-naphthol + methylamine + CO2 [Zhou 2020]
Names used in Rhizobium sp. X9: carbaryl hydrolase [Zhou 2020]; cehA [Zhou 2020]

References:
[Mulbry 1991] Mulbry, W.W.; Eaton, R.W. Purification and characterization of the N-methylcarbamate hydrolase from Pseudomonas strain CRL-OK (1991), Appl. Environ. Microbiol., 57, 3679-3682 .
[Yan 2018] Yan, X.; Jin, W.; Wu, G.; Jiang, W.; Yang, Z.; Ji, J.; Qiu, J.; He, J.; Jiang, J.; Hong, Q. Hydrolase CehA and monooxygenase CfdC are responsible for carbofuran degradation in Sphingomonas sp. strain CDS-1 (2018), Appl. Environ. Microbiol., 84, e00805-18 .
[Kamini 2018] Kamini, Q.; Shetty, D.; Trivedi, V.D.; Varunjikar, M.; Phale, P.S. Compartmentalization of the carbaryl degradation pathway Molecular characterization of inducible periplasmic carbaryl hydrolase from Pseudomonas spp. (2018), Appl. Environ. Microbiol., 84, e02115-17 .
[Jiang 2020a] Jiang, W.; Zhang, C.; Gao, Q.; Zhang, M.; Qiu, J.; Yan, X.; Hong, Q. Carbamate C-N hydrolase gene ameH responsible for the detoxification step of methomyl degradation in Aminobacter aminovorans strain MDW-2 (2020), Appl. Environ. Microbiol., 87, e02005-20 .
[Chaudhry 2002] Chaudhry, G.R.; Mateen, A.; Kaskar, B.; Bloda, M.; Riazuddin, S. Purification and biochemical characterization of the carbamate hydrolase from Pseudomonas sp. 50432 (2002), Biotechnol. Appl. Biochem., 36, 63-70 .
[Rousidou 2017] Rousidou, C.; Karaiskos, D.; Myti, D.; Karanasios, E.; Karas, P.A.; Tourna, M.; Tzortzakakis, E.A.; Karpouzas, D.G. Distribution and function of carbamate hydrolase genes cehA and mcd in soils the distinct role of soil pH (2017), FEMS Microbiol. Ecol., 93, fiw219 .
[Hayatsu 2001] Hayatsu, M.; Mizutani, A.; Hashimoto, M.; Sato, K.; Hayano, K. Purification and characterization of carbaryl hydrolase from Arthrobacter sp. RC100 (2001), FEMS Microbiol. Lett., 201, 99-103 .
[Zhang 2003] Zhang, Q.; Liu, Y.; Liu, Y.H. Purification and characterization of a novel carbaryl hydrolase from Aspergillus niger PY168 (2003), FEMS Microbiol. Lett., 228, 39-44 .
[Zhou 2020] Zhou, Y.; Ke, Z.; Ye, H.; Hong, M.; Xu, Y.; Zhang, M.; Jiang, W.; Hong, Q. Hydrolase CehA and a novel two-component 1-naphthol hydroxylase CehC1C2 are responsible for the two initial steps of carbaryl degradation in Rhizobium sp. X9 (2020), J. Agric. Food Chem., 68, 14739-14747 .
[Chapalmadugu 1993] Chapalmadugu, S.; Chaudhry, G.R. Isolation of a constitutively expressed enzyme for hydrolysis of carbaryl in Pseudomonas aeruginosa (1993), J. Bacteriol., 175, 6711-6716 .
[Jiang 2021] Jiang, W.; Liu, Y.; Ke, Z.; Zhang, L.; Zhang, M.; Zhou, Y.; Wang, H.; Wu, C.; Qiu, J.; Hong, Q. Substrate preference of carbamate hydrolase CehA reveals its environmental behavior (2021), J. Hazard. Mater., 403, 123677 .